# fut1 (Galactoside alpha-(1,2)-fucosyltransferase 1, Q9TTY7), Bos taurus

Lipid metabolism enzyme curated in SwissLipids (SLP:000001421). Curated reactions: 1.

- GDP-beta-L-fucose + β-D-galactosyl-(1→3)-β-D-galactosaminyl-(1→4)-[ α-N-acetylneuraminosyl-(2→3)]-β-D-galactosyl-(1→4)-β-D-glucosyl-(1↔1ʼ)-ceramide => alpha-L-fucosyl-(1->2)-beta-D-galactosyl-(1->3)-beta-D-N-acetylgalactosaminyl-(1->4)-[alpha-N-acetylneuraminosyl-(2->3)]-beta-D-galactosyl-(1->4)-beta-D-glucosyl-(11')-ceramide + GDP + H+ [RHEA:48293]